Enterobacterial common antigen biosynthesis in Salmonella newport (strain SL254)

Class: Bacterial outer membrane biogenesis

Member: TDP-N-acetylfucosamine:lipid II N-acetylfucosaminyltransferase, gene wecF (SNSL254_A4207), UniProt B4SZ38, EC 2.4.1.325
  beta-D-ManNAcA-(1->4)-alpha-D-GlcNAc-di-trans,octa-cis-undecaprenyl diphosphate + dTDP-4-acetamido-4,6-dideoxy-alpha-D-galactose = alpha-D-FucNAc4-(1->4)-beta-D-ManNAcA-(1->4)-D-GlcNAc-undecaprenyl diphosphate + dTDP + H(+) [RHEA:28759]
  Location: Cell inner membrane; Peripheral membrane protein
  Function: Catalyzes the synthesis of Und-PP-GlcNAc-ManNAcA-Fuc4NAc (Lipid III), the third lipid-linked intermediate involved in ECA synthesis.
  Evidence for the pathway: by sequence model
Member: UDP-N-acetyl-D-mannosaminuronic acid transferase, gene wecG (SNSL254_A4209), UniProt B4SZ40, EC 2.4.1.180
  UDP-N-acetyl-alpha-D-mannosaminouronate + N-acetyl-alpha-D-glucosaminyl-di-trans,octa-cis-undecaprenyl diphosphate = beta-D-ManNAcA-(1->4)-alpha-D-GlcNAc-di-trans,octa-cis-undecaprenyl diphosphate + UDP + H(+) [RHEA:28366]
  Function: Catalyzes the synthesis of Und-PP-GlcNAc-ManNAcA (Lipid II), the second lipid-linked intermediate involved in enterobacterial common antigen (ECA) synthesis.
  Evidence for the pathway: by sequence model
Member: Probable ECA polymerase, gene wzyE (SNSL254_A4208), UniProt B4SZ39
  Location: Cell inner membrane; Multi-pass membrane protein
  Function: Probably involved in the polymerization of enterobacterial common antigen (ECA) trisaccharide repeat units.
  Evidence for the pathway: by sequence model
